CBX1: pathway-derived functional interactions
Reactome functional interaction network. Organism: Homo sapiens.

CBX1 is acted on by [activation] GPS2, HDAC3, NCOR1, NCOR2, TBL1X, TBL1XR1.
CBX1 is functionally linked, without direction, to [same complex, shared input] DAXX, EED, EZH2, H4C1, PML, RBBP4, RBBP7, SUZ12.
CBX1 is inhibited by (-) [inhibition] TRIM28.